Pathway: glycogen biosynthesis
Organism: Cyanothece sp. (strain PCC 7425 / ATCC 29141)

Class: Glycan biosynthesis

Member: Glucose-1-phosphate adenylyltransferase, gene glgC (Cyan7425_4763), UniProt B8HM61, EC 2.7.7.27
  alpha-D-glucose 1-phosphate + ATP + H(+) = ADP-alpha-D-glucose + diphosphate [RHEA:12120]
  Function: Involved in the biosynthesis of ADP-glucose, a building block required for the elongation reactions to produce glycogen. Catalyzes the reaction between ATP and alpha-D-glucose 1-phosphate (G1P) to produce pyrophosphate and ADP-Glc.
  Evidence for the pathway: by sequence model
